Pip4k2c, phosphatidylinositol-5-phosphate 4-kinase, type II, gamma (Mus musculus)

Lipid-related gene in the LIPID MAPS Proteome Database (LMP002898). Gene ID 117150. UniProt Q91XU3.

Synonyms: Pip5k2c
Alternate names: phosphatidylinositol 5-phosphate 4-kinase type-2 gamma; PIP4KII-gamma; PI(5)P 4-kinase type II gamma; phosphatidylinositol-5-phosphate 4-kinase type-2 gamma; phosphatidylinositol 5-phosphate 4-kinase type II gamma; phosphatidylinositol-4-phosphate 5-kinase, type II, gamma
Map Location: 10 D3 10
EC Number: 2.7.1.149
Catalytic Activity: ATP + 1-phosphatidyl-1D-myo-inositol 5- phosphate = ADP + 1-phosphatidyl-1D-myo-inositol 4,5-bisphosphate.
Function: May play an important role in the production of Phosphatidylinositol bisphosphate (PIP2), in the endoplasmic reticulum. {ECO:0000250}.
Ptm: Phosphorylated. {ECO:0000250}.
Similarity: Contains 1 PIPK domain. {ECO:0000255 PROSITE- ProRule:PRU00781}.
Subcellular Location: Cytoplasm. Membrane. Note=Mostly found in the cytosol and surrounding plasma membrane. However, its presence in the endoplasmic reticulum seems to be a prerequisite for PIP2 synthesis (By similarity). {ECO:0000250}.
KEGG pathways: Inositol phosphate metabolism; Regulation of actin cytoskeleton
BioCyc pathways: metabolism
GO function: ATP binding (IEA)
GO component: cytoplasm (IEA); extracellular vesicular exosome (IEA); membrane (IEA); F1-phosphatidylinositol-5-phosphate 4-kinase activity (IEA)
Domains: Phosphatidylinositol-4-phosphate 5-kinase; Phosphatidylinositol-4-phosphate 5-kinase, core; Phosphatidylinositol-4-phosphate 5-kinase, core, subgroup; Phosphatidylinositol-4-phosphate 5-kinase, C-terminal; Phosphatidylinositol-4-phosphate 5-kinase, N-terminal domain